nitisinone
Mus musculus, Comparative Toxicogenomics Database, MeSH C077073

Interactions in context:
- [nitisinone results in decreased activity of HPD protein] which results in decreased expression of GCLC mRNA (PMID 12899938)
- [nitisinone results in decreased activity of HPD protein] which results in decreased expression of GCLM mRNA (PMID 12899938)
- [nitisinone results in decreased activity of HPD protein] which results in decreased expression of HMOX1 mRNA (PMID 12899938)
- [nitisinone results in decreased activity of HPD protein] which results in decreased expression of NQO1 mRNA (PMID 12899938)

Effects on cell and tissue processes:
- [nitisinone results in decreased activity of HPD protein] inhibits the reaction [FAH protein mutant form results in increased apoptotic process], in Liver (PMID 12899938)
- [nitisinone results in decreased activity of HPD protein] inhibits the reaction [FAH protein mutant form results in increased response to oxidative stress], in Liver (PMID 12899938)
